IclR - Enterobacteriales
Enterobacteriales, RegPrecise 3

Biological process: Glyoxylate bypass
Effector: Pyruvate; Glyoxylate
Regulator family: IclR
Regulator type: Transcription factor
Regulation mode: repressor
Genomes: Salmonella typhimurium LT2 (3 genes); Yersinia pestis KIM (3 genes); Erwinia carotovora subsp. atroseptica SCRI1043 (3 genes); Photorhabdus luminescens subsp. laumondii TTO1 (3 genes); Klebsiella pneumoniae subsp. pneumoniae MGH 78578 (3 genes); Citrobacter koseri ATCC BAA-895 (3 genes); Serratia proteamaculans 568 (3 genes); Enterobacter sp. 638 (3 genes); Escherichia coli str. K-12 substr. MG1655 (3 genes); Proteus mirabilis HI4320 (3 genes)
Most common sites: AAAATGGAAATTGTTTTTGATTTT, AAAATGGAAATCGTTTTTGATTTT, AAAATGGAAATCGTTTTTGATTTA, AAAATGGAAATGGTTTTTGATTTT, AAAATGGAATTCATTTTTGATTTT

Regulated gene orthologs, most conserved first:
- aceB (malate synthase A): 10 of 10 genomes (STM4183, y0015, ECA3991, plu4396, KPN_04395, CKO_03906, Spro_4503, Ent638_0218, b4014, PMI2764)
- aceA (isocitrate lyase): 10 of 10 genomes (STM4184, y0016, ECA3990, plu4395, KPN_04396, CKO_03905, Spro_4502, Ent638_0219, b4015, PMI2763)
- aceK (bifunctional isocitrate dehydrogenase kinase/phosphatase protein): 10 of 10 genomes (STM4185, y0018, ECA3989, plu4394, KPN_04397, CKO_03904, Spro_4501, Ent638_0220, b4016, PMI2762)
